Pathway figure: Subnetworks of select putative DEP-regulated gene transcripts show an enrichment of inflammatory response
Paper: Disruption of MicroRNA Expression in Human Airway Cells by Diesel Exhaust Particles Is Linked to Tumorigenesis-Associated Pathways. Melanie J. Jardim, et al. Environ Health Perspect. 2009 Nov;117(11):1745-1751. PMC2801177, F3
Possible Homo sapiens genes, matched automatically to the figure's text: CP, CXCR4, GNG13, XDH, SNN, ROCK1, CUL4A, PROS1, SOCS6, RGS5, GNG12, KRAS, MCHR2, AMPH, HMGCS1, VPS35, TNF, PDPN, DUSP5, APPL1, CNR1, RBM7, TMEM109, LRAT, TACC1, ATP8A2, PITPNB, WIPF1, SCARB2, CD40LG, EPS8, CCL25, GRSF1, ARHGAP5, CFTR, PITX2, MITF, ADCY6, NTN4, CAMK2N1, HBEGF, SOX6, PRKAR1A

Caption: Subnetworks of select putative DEP-regulated gene transcripts show an enrichment of inflammatory response. Gene networks displaying putative interactions using potential gene targets of (A) miR-513a-5p (p < 10−27), (B) miR-494 (p < 10−49), and (C) miR-96 (p < 10−49). Solid-colored shapes indicate molecules identified as putative targets for each respective miRNA. Green indicates putative transcripts that are repressed, and red indicates putative gene targets that may be up-regulated; pathway enrichment is highlighted in blue.
